Curated chemical-gene interactions, Comparative Toxicogenomics Database
Organism: Homo sapiens

Effects on cell and tissue processes:
- AM 251 inhibits the reaction [the compound results in increased large conductance calcium-activated potassium channel activity], in Human Umbilical Vein Endothelial Cells, Cell Line (PMID 29355732)
- Calcium affects the reaction [the compound results in increased large conductance calcium-activated potassium channel activity], in Human Umbilical Vein Endothelial Cells, Cell Line (PMID 29355732)
- methyl-beta-cyclodextrin inhibits the reaction [the compound results in increased large conductance calcium-activated potassium channel activity], in Human Umbilical Vein Endothelial Cells, Cell Line (PMID 29355732)
- the compound results in increased large conductance calcium-activated potassium channel activity, in Human Umbilical Vein Endothelial Cells, Cell Line (PMID 29355732)
- Rimonabant inhibits the reaction [the compound results in increased large conductance calcium-activated potassium channel activity], in Human Umbilical Vein Endothelial Cells, Cell Line (PMID 29355732)

Compound: N-arachidonylglycine (MeSH C465623)
